Exosome
Organism: Homo sapiens
Source: UniProt keyword, keyword

Members (13):
DIS3, DIS3L, EXOSC1, EXOSC10, EXOSC2, EXOSC3, EXOSC4, EXOSC5, EXOSC6, EXOSC7, EXOSC8, EXOSC9, ZFP36